Diagram illustrating the mechanism through which ISM5939 potentiates antitumor immune responses
Oral ENPP1 inhibitor designed using generative AI as next generation STING modulator for solid tumors. Congying Pu, et al. Nat Commun. 2025;16(NA). PMC12102218, F8

ISM5939 facilitates the accumulation of extracellular cGAMP by blocking ENPP1-dependent degradation, thereby triggering the cGAS-STING signaling pathway in antigen-presenting cells (APCs). This activation effectively enhances the activity of CD8 + T cells. Additionally, ISM5939 diminishes adenosine production by inhibiting ENPP1-mediated ATP hydrolysis, potentially mitigating the suppression of tumor-infiltrating T cells

Candidate Homo sapiens genes, from OCR of the figure and alias matching: CGAS, ENPP1, APCS
